Target: PTPN3
Organism: Homo sapiens
Identifier: P26045
Protein name: Tyrosine-protein phosphatase non-receptor type 3

Regulation collected from pathway and interaction resources:
1. MAPK12 (Mitogen-activated protein kinase 12) acts on PTPN3 [HINT, PhosphoSite, Sparser, iPTMnet; PMID 20332238, 25314968, 25728925, 22730326, 24962213, 30875834]
2. ZAP70 (Tyrosine-protein kinase ZAP-70) acts on PTPN3 [HPRD, PhosphoPoint; PMID 14672952, 15588985]
3. MAP3K7 (Mitogen-activated protein kinase kinase kinase 7) acts on PTPN3 [HPRD, Kinexus, PhosphoSite, SIGNOR, iPTMnet, phosphoELM; PMID 9341175]
4. NR2C2 (Nuclear receptor subfamily 2 group C member 2) acts on PTPN3 [Kinexus; PMID 9341175]
5. PRKD2 (Serine/threonine-protein kinase D2) acts on PTPN3 [PhosphoPoint, SPIKE; PMID 15231748]
6. AR (Androgen receptor) regulates transcription of PTPN3 [HTRIdb; PMID 20610535]
7. Phosphorylation at Ser359 by MAP3K7 [HPRD, KEA, PhosphoSite, SIGNOR, phosphoELM; PMID 9341175]; NR2C2 [KEA; PMID 9341175]
8. Phosphorylation at Ser459 by MAPK12 [PhosphoSite, Sparser; PMID 24962213, 30875834]
9. Binding partners, no direction known: AKR1C1 [HuRI, IntAct; PMID 25416956, 32296183]; LMO1 [HuRI, IntAct; PMID 25416956, 32296183]; PTPN3 [HINT, NetPath; PMID 25314968, 25728925, 31092861, 37200868, 14672952]; VANGL1 [HINT, IntAct; PMID 27880917, 28330616]; WDR6 [HuRI, IntAct; PMID 25416956, 32296183]; YWHAB [HINT, HPRD, IntAct, LMPID, Lit-BM-17, SPIKE; PMID 17353931, 27880917, 28330616, 33961781, 36931259, 9341175, 17145710]; YWHAG [HINT, IntAct, Lit-BM-17, SPIKE; PMID 17353931, 27880917, 28330616, 33961781, 36931259, 20936779, 17145710]; YWHAZ [HINT, IntAct, SPIKE; PMID 15161933, 27880917, 28330616, 33961781, 35271311]

Intercellular roles and location: intracellular, intracellular intercellular related, plasma membrane
NetPath pathways: T Cell Receptor (TCR)